MetaCyc pathway class: Pyrrolidine, Piperidine and Pyridine Alkaloid Biosynthesis

ModelSEED biochemistry holds 16 reactions in this class.

Broader classes: Alkaloid Biosynthesis; Nitrogen-Containing Secondary Compound Biosynthesis; Secondary Metabolite Biosynthesis

Pathways whose reactions all fall in this class (5):
- N-methyl-Δ1-pyrrolinium cation biosynthesis (3 reactions)
- nicotine biosynthesis (10 reactions)
- piperine biosynthesis (2 reactions)
- superpathway of nicotine biosynthesis (13 reactions)
- trigonelline biosynthesis (1 reactions)